3,5-dihydroxyanisole + S-adenosyl-L-methionine = 3,5-dimethoxyphenol + S-adenosyl-L-homocysteine + H(+)
Rhea reaction RHEA:80543

Left side:
- 3,5-dihydroxyanisole [flamenol]: CHEBI:136806; formula C7H8O3, charge 0; SMILES COc1cc(O)cc(O)c1
- S-adenosyl-L-methionine [S-adenosyl-L-methionine zwitterion]: CHEBI:59789; formula C15H23N6O5S, charge 1; SMILES C[S+](CC[C@H]([NH3+])C(=O)[O-])C[C@H]1O[C@@H](n2cnc3c(N)ncnc32)[C@H](O)[C@@H]1O
Right side:
- 3,5-dimethoxyphenol: CHEBI:88715; formula C8H10O3, charge 0; SMILES COc1cc(O)cc(OC)c1
- S-adenosyl-L-homocysteine [S-adenosyl-L-homocysteine zwitterion]: CHEBI:57856; formula C14H20N6O5S, charge 0; SMILES Nc1ncnc2c1ncn2[C@@H]1O[C@H](CSCC[C@H]([NH3+])C(=O)[O-])[C@@H](O)[C@H]1O
- H(+) [hydron]: CHEBI:15378; formula H, charge 1; SMILES [H+]
Reaction SMILES (left to right): COC1=CC(O)=CC(O)=C1.C[S+](CC[C@H]([NH3+])C(=O)[O-])C[C@H]1O[C@@H](N2C=NC3=C2N=CN=C3N)[C@H](O)[C@@H]1O>>COC1=CC(O)=CC(OC)=C1.NC1=NC=NC2=C1N=CN2[C@@H]1O[C@H](CSCC[C@H]([NH3+])C(=O)[O-])[C@@H](O)[C@H]1O.[H+]
Status: approved, chemically balanced.
Cross-references: MetaCyc RXN-9021

Literature: PMID:12177504, PMID:16233496
